Curated chemical-gene interactions, Comparative Toxicogenomics Database
Organism: Homo sapiens

The compound results in increased activity of protein:
- CASP3, CASP7 (PMID 24471873)

The compound results in decreased expression of protein:
- CDC25C, MCL1 (PMID 24471873)

The compound results in increased cleavage of protein:
- PARP1 (PMID 24471873)

Effects on cell and tissue processes:
- the compound results in increased apoptotic process, in Ovary, Cell Line, Tumor (PMID 24471873)
- the compound results in decreased cell population proliferation, in MCF-7 Cells (PMID 24471873)
- the compound results in decreased cell population proliferation, in Breast, Cell Line, Tumor (PMID 24471873)
- the compound results in decreased cell population proliferation, in HeLa Cells (PMID 24471873)
- the compound results in decreased cell population proliferation, in HCT116 Cells (PMID 24471873)
- the compound results in decreased cell population proliferation, in Ovary, Cell Line, Tumor (PMID 24471873)
- the compound results in decreased cell population proliferation, in Pancreas, Cell Line, Tumor (PMID 24471873)
- the compound results in increased negative regulation of mitotic cell cycle, in Ovary, Cell Line, Tumor (PMID 24471873)

Compound: 3-methoxy-6-(((2,4,6-trimethoxystyryl)sulfonyl)methyl)pyridin-2-amine (MeSH C000588582)
